Caption: Synthesis of conformationally restricted nicotine analogue 29 developed in 2019 by Manetti and co-workers []. The catalytic species involved in the synthetic pathway are indicated in blue.
Paper: Synthetic Methods for the Preparation of Conformationally Restricted Analogues of Nicotine. Biswajit Panda, et al. Molecules. 2021 Dec;26(24):7544. PMC8706964, SF28
Pathway figure: Synthetic Methods for the Preparation of Conformationally Restricted Analogues of Nicotine
